C16 dihydroceramide (cpd26608) in ModelSEED biochemistry

formula C34H69NO3, charge 0, mass 539.0; SMILES CCCCCCCCCCCCCCCC(=O)N[C@@H](CO)[C@H](O)CCCCCCCCCCCCCCC; InChIKey GCGTXOVNNFGTPQ-JHOUSYSJSA-N

Synonyms: N-(hexadecanoyl)-sphinganine; N-(palmitoyl)-sphinganine; C16 dihydrosphingosine; C16 sphinganine; C16DH Cer; Cer(d18:0/16:0); DHC-A 18:0/16:0; N-(hexadecanoyl)-dihydroceramide

MetaCyc CPD66-40; ChEBI 67042

Formed in:
- Palmitoyl-CoA + Sphinganine <=> CoA + H+ + C16 dihydroceramide (rxn50516)
- Palmitate + Sphinganine <=> H2O + C16 dihydroceramide (rxn51732)
- H2O + beta-D-galactosyl-(1<->1')-N-hexadecanoylsphinganine <=> beta D-Galactose + C16 dihydroceramide (rxn56769)
- H2O + beta-D-glucosyl-(1<->1')-N-hexadecanoylsphinganine <=> beta-D-Glucose + C16 dihydroceramide (rxn56770)
- H2O + beta-D-glucosyl-(1<->1')-N-hexadecanoylsphinganine <=> Galactose + C16 dihydroceramide (rxn59786)
- H2O + beta-D-galactosyl-(1<->1')-N-hexadecanoylsphinganine <=> Galactose + C16 dihydroceramide (rxn60550)
Consumed in:
- C16 dihydroceramide + a 1,2-diacyl-sn-glycero-3-phosphocholine <=> a 1,2-diacyl-sn-glycerol + N-hexadecanoyl-sphinganine-1-phosphocholine (rxn51442)
- C16 dihydroceramide + a 1,2-diacyl-sn-glycero-3-phosphoethanolamine <=> a 1,2-diacyl-sn-glycerol + N-hexadecanoyl-sphinganine-1-phosphoethanolamine (rxn51486)